Organism: Homo sapiens

Receptors in cell-cell communication lists:
1. CD93 (Complement component C1q receptor): listed by CellTalkDB, Cellinker (via LIANA), LIANA consensus, LRdb, NicheNet v2, OmniPath ligrecextra, Ramilowski 2015, connectomeDB2020, iTALK; secreted ligand; literature supported; PMID 1377218, 16189514
2. CD47 (Leukocyte surface antigen CD47): listed by CellTalkDB, LIANA consensus, LRdb, NicheNet v2, OmniPath ligrecextra, Ramilowski 2015, iTALK; putative; PMID 32196115
3. ITGA2 (Integrin alpha-2): listed by CellTalkDB, ConnectomeDB2025, LRdb, NicheNet v2, OmniPath ligrecextra, Ramilowski 2015, iTALK; putative; stimulation; PMID 32196115, 10381815, 12123670
4. ITGB1 (Integrin beta-1): listed by CellTalkDB, ConnectomeDB2025, LRdb, NicheNet v2, OmniPath ligrecextra, Ramilowski 2015, iTALK; putative; stimulation; PMID 32196115, 10381815, 12123670
5. ITGA1 (Integrin alpha-1): listed by CellTalkDB, LRdb, NicheNet v2, OmniPath ligrecextra, Ramilowski 2015, iTALK; putative; stimulation; PMID 32196115
6. ITGA10+ITGB1: listed by CellChatDB (via LIANA), CellChatDB v2, CellPhoneDB (via LIANA), ICELLNET (via LIANA), LIANA consensus, OmniPath ligrecextra; COLLAGEN signalling; ecm-receptor; KEGG: hsa04512; PMID 15147720, 21421911, 16988024, 26857815
7. ITGA11+ITGB1: listed by CellChatDB (via LIANA), CellChatDB v2, CellPhoneDB (via LIANA), ICELLNET (via LIANA), LIANA consensus, OmniPath ligrecextra; COLLAGEN signalling; ecm-receptor; KEGG: hsa04512; PMID 15147720, 21421911, 16988024, 26857815
8. ITGA2+ITGB1: listed by CellChatDB (via LIANA), CellChatDB v2, CellPhoneDB (via LIANA), ICELLNET (via LIANA), LIANA consensus, OmniPath ligrecextra; COLLAGEN signalling; ecm-receptor; KEGG: hsa04512; stimulation; PMID 16988024, 26857815, 15147720, 21421911, 12123670
9. ITGAV (Integrin alpha-V): listed by CellTalkDB, LRdb, NicheNet v2, OmniPath ligrecextra, Ramilowski 2015, iTALK; putative; stimulation; PMID 32196115
10. ADGRG6 (Adhesion G protein-coupled receptor G6): listed by CellChatDB v2, CellPhoneDB v5, ConnectomeDB2025, ICELLNET v2, OmniPath ligrecextra; ADGRG signalling; cell-cell contact; Adhesion by Collagen/Integrin; adhesion-adhesion; ECM interaction: Adhesion GPCR; inferred from the human pair; PMID 31462748, 28968187, 25118328
11. ITGA1+ITGB1: listed by CellChatDB (via LIANA), CellChatDB v2, CellPhoneDB (via LIANA), ICELLNET (via LIANA), LIANA consensus; COLLAGEN signalling; ecm-receptor; KEGG: hsa04512
12. CD44 (CD44 antigen): listed by CellChatDB (via LIANA), CellChatDB v2, LIANA consensus, OmniPath ligrecextra; COLLAGEN signalling; ecm-receptor; KEGG: hsa04512; stimulation
13. DDR1 (Epithelial discoidin domain-containing receptor 1): listed by Cellinker (via LIANA), ConnectomeDB2025, ICELLNET v2, NicheNet v2; ECM interaction: COL; PMID 16626936, 9659900
14. GP6 (Platelet glycoprotein VI): listed by CellChatDB (via LIANA), CellChatDB v2, LIANA consensus, OmniPath ligrecextra; COLLAGEN signalling; ecm-receptor; KEGG: hsa04512; stimulation
15. ITGA3+ITGB1: listed by CellChatDB (via LIANA), CellChatDB v2, LIANA consensus, OmniPath ligrecextra; COLLAGEN signalling; ecm-receptor; KEGG: hsa04512
16. ITGA9+ITGB1: listed by CellChatDB (via LIANA), CellChatDB v2, LIANA consensus, OmniPath ligrecextra; COLLAGEN signalling; ecm-receptor; KEGG: hsa04512
17. ITGAV+ITGB8: listed by CellChatDB (via LIANA), CellChatDB v2, LIANA consensus, OmniPath ligrecextra; COLLAGEN signalling; ecm-receptor; KEGG: hsa04512
18. SDC1 (Syndecan-1): listed by CellChatDB (via LIANA), CellChatDB v2, LIANA consensus, OmniPath ligrecextra; COLLAGEN signalling; ecm-receptor; KEGG: hsa04512; stimulation
19. DDR2 (Discoidin domain-containing receptor 2): listed by Cellinker (via LIANA), ConnectomeDB2025, NicheNet v2; inferred from the human pair; PMID 9659900
20. SDC4 (Syndecan-4): listed by CellChatDB (via LIANA), CellChatDB v2, OmniPath ligrecextra; COLLAGEN signalling; ecm-receptor; KEGG: hsa04512; stimulation
21. ITGB1+ITGA1: listed by CellPhoneDB v5, ICELLNET v2; Adhesion by Collagen/Integrin; adhesion-adhesion; ECM interaction: COL; PMID 15147720, 26857815, 16988024, 21421911
22. ITGB1+ITGA10: listed by CellPhoneDB v5, ICELLNET v2; Adhesion by Collagen/Integrin; adhesion-adhesion; ECM interaction: COL; PMID 15147720, 26857815, 16988024, 21421911
23. ITGB1+ITGA11: listed by CellPhoneDB v5, ICELLNET v2; Adhesion by Collagen/Integrin; adhesion-adhesion; ECM interaction: COL; PMID 15147720, 26857815, 16988024, 21421911
24. ITGB1+ITGA2: listed by CellPhoneDB v5, ICELLNET v2; Adhesion by Collagen/Integrin; adhesion-adhesion; ECM interaction: COL; PMID 15147720, 26857815, 16988024, 21421911
25. ITGA10 (Integrin alpha-10): listed by NicheNet v2
26. ITGA11 (Integrin alpha-11): listed by NicheNet v2

Ligand: COL4A6
Protein name: Collagen alpha-6(IV) chain